Isoproterenol sulfate (USP)
KEGG drug D02066
Also called: Isoprenaline sulfate (JAN); Luf-Iso (TN); Medihaler-Iso (TN)

Properties
- Formula: (C11H17NO3)2. H2SO4. 2H2O
- Exact mass: 556.2302
- Mol weight: 556.63

Efficacy
- Bronchodilator, beta-Adrenergic receptor agonist

Targets
- ADRB

Pathways of the targets
- Calcium signaling pathway (hsa04020)
- Neuroactive ligand-receptor interaction (hsa04080)
- Adrenergic signaling in cardiomyocytes (hsa04261)

Metabolism
- Enzyme: COMT

Interactions
- Drug interaction

Class
- Cardiovascular agent
- DG01703  Cardiotonic
- DG01699  Catecholamine cardiotonic
- DG01456  Adrenergic receptor agonist
- DG01455  beta-Adrenergic receptor agonist
- DG01951  Catecholamine adrenergic receptor agonist
- Metabolizing enzyme substrate
- DG01592  COMT substrate

Classification
- Anatomical Therapeutic Chemical (ATC) classification > C CARDIOVASCULAR SYSTEM > C01 CARDIAC THERAPY > C01C CARDIAC STIMULANTS EXCL. CARDIAC GLYCOSIDES > C01CA Adrenergic and dopaminergic agents > C01CA02 Isoprenaline
- Anatomical Therapeutic Chemical (ATC) classification > R RESPIRATORY SYSTEM > R03 DRUGS FOR OBSTRUCTIVE AIRWAY DISEASES > R03A ADRENERGICS, INHALANTS > R03AB Non-selective beta-adrenoreceptor agonists > R03AB02 Isoprenaline
- Anatomical Therapeutic Chemical (ATC) classification > R RESPIRATORY SYSTEM > R03 DRUGS FOR OBSTRUCTIVE AIRWAY DISEASES > R03C ADRENERGICS FOR SYSTEMIC USE > R03CB Non-selective beta-adrenoreceptor agonists > R03CB01 Isoprenaline
- Drug groups > Cardiovascular agent > DG01703  Cardiotonic > DG01699  Catecholamine cardiotonic > DG00211  Isoprenaline
- Drug groups > Cardiovascular agent > DG01456  Adrenergic receptor agonist > DG01455  beta-Adrenergic receptor agonist > DG00211  Isoprenaline
- Drug groups > Cardiovascular agent > DG01951  Catecholamine adrenergic receptor agonist > DG00211  Isoprenaline
- Drug groups > Metabolizing enzyme substrate > DG01592  COMT substrate > DG00211  Isoprenaline
- Target-based classification of drugs > G Protein-coupled receptors > Rhodopsin family > Adrenaline > ADRB
- Drug metabolizing enzymes and transporters [br08309.html] > Drug metabolizing enzymes

Comment
- Catecholamine derivative
- Component of Stmerin-D (TN)
- ATC code: C01CA02 R03AB02 R03CB01
- Chemical structure group: DG00211
- Product (DG00211): D01390<JP/US> D02150<JP>

Cross-references
- CAS: 6700-39-6
- PubChem: 7849128
- LigandBox: D02066
